Curated chemical-gene interactions, Comparative Toxicogenomics Database
Organism: Ovis aries

The compound results in increased activity of protein:
- PRKG1 (PMID 17616649)

Interactions in context:
- Acetylcysteine inhibits the reaction [Oxygen deficiency inhibits the reaction [the compound results in increased activity of PRKG1 protein]] (PMID 17616649)
- Oxygen deficiency inhibits the reaction [the compound results in increased activity of PRKG1 protein] (PMID 17616649)

Effects on cell and tissue processes:
- 6-hydroxy-2,5,7,8-tetramethylchroman-2-carboxylic acid inhibits the reaction [Oxygen deficiency inhibits the reaction [the compound inhibits the reaction [EDN1 protein results in increased vasoconstriction]]], in Pulmonary Veins (PMID 17616649)
- the compound inhibits the reaction [EDN1 protein results in increased vasoconstriction], in Pulmonary Veins (PMID 17616649)
- Acetylcysteine inhibits the reaction [Oxygen deficiency inhibits the reaction [the compound inhibits the reaction [EDN1 protein results in increased vasoconstriction]]], in Pulmonary Veins (PMID 17616649)
- Oxygen deficiency inhibits the reaction [the compound inhibits the reaction [EDN1 protein results in increased vasoconstriction]], in Pulmonary Veins (PMID 17616649)
- Quercetin inhibits the reaction [Oxygen deficiency inhibits the reaction [the compound inhibits the reaction [EDN1 protein results in increased vasoconstriction]]], in Pulmonary Veins (PMID 17616649)

Compound: 8-bromocyclic GMP (MeSH C016276)
